Curated chemical-gene interactions, Comparative Toxicogenomics Database
Organism: Homo sapiens

Effects on cell and tissue processes:
- [shuanghuang shengbai affects fatty acid metabolic process] which affects the abundance of the compound, in Lung, Cell Line, Tumor, Serum (PMID 36933457)

Compound: 2-hydroxybutyric acid (MeSH C031570)
